Organism: Campylobacter fetus subsp. fetus (strain 82-40)

Sub-pathway: GMP from XMP (L-Gln route)
Step 1 of 1: GMP synthase [glutamine-hydrolyzing], gene guaA (CFF8240_1264), UniProt A0RQD7, EC 6.3.5.2
  XMP + L-glutamine + ATP + H2O = GMP + L-glutamate + AMP + diphosphate + 2 H(+) [RHEA:11680]
  Function: Catalyzes the synthesis of GMP from XMP.
  Evidence for the pathway: by sequence model

Pathway: GMP biosynthesis (purine metabolism) in Campylobacter fetus subsp. fetus (strain 82-40).
